Automatic matches of the figure's words to Homo sapiens gene names (unchecked): ATR, ATM

Caption: Potential processes when cells suffer DNA damage.Notes: Cells suffering from DNA damage can have different fates, which mainly depends on the ability of repair systems.Abbreviation: DSB, double-stranded break.
Paper: Inhibition of NIPBL enhances the chemosensitivity of non-small-cell lung cancer cells via the DNA damage response and autophagy pathway. Lei Zheng, et al. Onco Targets Ther. 2018;11:1941-1948. PMC5896680, F4
Pathway figure: Potential processes when cells suffer DNA damage.Notes: Cells suffering from DNA damage can have different fates, which mainly depends on the ability of repair systems.Abbreviation: DSB, double-stranded break
